Organism: Shewanella amazonensis (strain ATCC BAA-1098 / SB2B)

Sub-pathway: protein N(6)-(lipoyl)lysine from octanoyl-[acyl-carrier-protein]
Step 1 of 2: Octanoyltransferase, gene lipB (Sama_2594), UniProt A1S8U0, EC 2.3.1.181
  octanoyl-[ACP] + L-lysyl-[protein] = N(6)-octanoyl-L-lysyl-[protein] + holo-[ACP] + H(+) [RHEA:17665]
  Location: Cytoplasm
  Function: Catalyzes the transfer of endogenously produced octanoic acid from octanoyl-acyl-carrier-protein onto the lipoyl domains of lipoate-dependent enzymes. Lipoyl-ACP can also act as a substrate although octanoyl-ACP is likely to be the physiological substrate.
  Evidence for the pathway: by sequence model
Step 2 of 2: Lipoyl synthase, gene lipA (Sama_2595), UniProt A1S8U1, EC 2.8.1.8
  [[Fe-S] cluster scaffold protein carrying a second [4Fe-4S](2+) cluster] + N(6)-octanoyl-L-lysyl-[protein] + 2 oxidized [2Fe-2S]-[ferredoxin] + 2 S-adenosyl-L-methionine + 4 H(+) = [[Fe-S] cluster scaffold protein] + N(6)-[(R)-dihydrolipoyl]-L-lysyl-[protein] + 4 Fe(3+) + 2 hydrogen sulfide + 2 5'-deoxyadenosine + 2 L-methionine + 2 reduced [2Fe-2S]-[ferredoxin] [RHEA:16585]
  Cofactors: [4Fe-4S] cluster
  Location: Cytoplasm
  Function: Catalyzes the radical-mediated insertion of two sulfur atoms into the C-6 and C-8 positions of the octanoyl moiety bound to the lipoyl domains of lipoate-dependent enzymes, thereby converting the octanoylated domains into lipoylated derivatives.
  Evidence for the pathway: by sequence model

Pathway: protein lipoylation via endogenous pathway (protein modification) in Shewanella amazonensis (strain ATCC BAA-1098 / SB2B).
